Organism: Homo sapiens

Regulation collected from pathway and interaction resources:
1. CDK18 (Cyclin-dependent kinase 18) acts on [this gene product] [HPRD, PhosphoPoint, SPIKE; PMID 16189514]
2. NEK6 (Serine/threonine-protein kinase Nek6) acts on [this gene product] [HPRD, PhosphoPoint, SPIKE; PMID 16189514]
3. PKN1 (Serine/threonine-protein kinase N1) acts on [this gene product] [HPRD, InnateDB, PhosphoPoint, SPIKE; PMID 16189514]
4. AR (Androgen receptor) regulates transcription of [this gene product] [HTRIdb; PMID 20610535]
5. Binding partners, no direction known: AGGF1 [HPRD, SPIKE; PMID 16189514]; AKAP17A [HPRD, SPIKE; PMID 16189514]; AKIRIN2 [HPRD, SPIKE; PMID 16189514]; APEX2 [HPRD, SPIKE; PMID 16189514]; AQP1 [HPRD, SPIKE; PMID 16189514]; BEX3 [HPRD, SPIKE; PMID 16189514]; C19orf25 [HPRD, InnateDB; PMID 16189514]; C8orf48 [HPRD, SPIKE; PMID 16189514]; CARD9 [HPRD, SPIKE; PMID 16189514]; CCDC112 [HPRD, SPIKE; PMID 16189514]; CCDC120 [HPRD, SPIKE; PMID 16189514]; CCDC185 [HPRD, SPIKE; PMID 16189514]; CCDC33 [HPRD, SPIKE; PMID 16189514]; CCNK [HPRD, SPIKE; PMID 16189514]; CDKN1A [HPRD, SPIKE; PMID 16189514]; CEP70 [HPRD, SPIKE; PMID 16189514]; CFAP53 [HPRD, SPIKE; PMID 16189514]; CHCHD3 [HPRD, InnateDB, SPIKE; PMID 16189514]; COPS4 [HPRD, SPIKE; PMID 16189514]; CWC25 [HPRD, SPIKE; PMID 16189514]; DEPP1 [HPRD, SPIKE; PMID 16189514]; DEUP1 [HPRD, SPIKE; PMID 16189514]; DOK5 [HPRD, SPIKE; PMID 16189514]; DTNB [HPRD, SPIKE; PMID 16189514]; DUSP13A [HPRD, SPIKE; PMID 16189514]; DUSP13B [HPRD, SPIKE; PMID 16189514]; EIF3H [HPRD, SPIKE; PMID 16189514]; EPS8 [HPRD, SPIKE; PMID 16189514]; EURL [HPRD, SPIKE; PMID 16189514]; EXOC7 [HPRD, SPIKE; PMID 16189514]
6. Binding partners, no direction known: EXOC8 [HPRD, SPIKE; PMID 16189514]; EZH2 [HPRD, SPIKE; PMID 16189514]; FAM107A [HPRD, SPIKE; PMID 16189514]; FAM124B [HPRD, SPIKE; PMID 16189514]; FAM13C [HPRD, SPIKE; PMID 16189514]; FAM50B [HPRD, SPIKE; PMID 16189514]; FBF1 [HPRD, SPIKE; PMID 16189514]; FCHSD2 [HPRD, SPIKE; PMID 16189514]; FXR2 [HPRD, SPIKE; PMID 16189514]; GCC1 [HPRD, SPIKE; PMID 16189514]; GFI1B [HPRD, SPIKE; PMID 16713569, 17145710]; GPANK1 [HPRD, SPIKE; PMID 16189514]; HMG20B [HPRD, SPIKE; PMID 16189514]; HNRNPC [HPRD, SPIKE; PMID 16189514]; IKZF5 [HPRD, SPIKE; PMID 16189514]; KANSL1 [HPRD, SPIKE; PMID 16189514]; KIAA0408 [HPRD, SPIKE; PMID 16189514]; KRT17 [HPRD, InnateDB, SPIKE; PMID 16189514]; KRT18 [HPRD, SPIKE; PMID 16189514]; KRT20 [HPRD, SPIKE; PMID 16189514]; KRT6A [HPRD, InnateDB, SPIKE; PMID 16189514]; LDOC1 [HPRD, SPIKE; PMID 16189514]; LMO3 [HPRD, SPIKE; PMID 16189514]; LNX1 [HPRD, SPIKE; PMID 16189514]; LZTS2 [HPRD, SPIKE; PMID 16189514]; MBIP [HPRD, SPIKE; PMID 16189514]; MCM10 [HPRD, SPIKE; PMID 16189514]; MCRS1 [HINT, HPRD, Lit-BM-17, SPIKE; PMID 17014843, 16189514]; MEAF6 [HPRD, SPIKE; PMID 16189514]; MOAP1 [HPRD, SPIKE; PMID 16189514]
7. Binding partners, no direction known: MOB1A [HPRD, SPIKE; PMID 16189514]; MOB4 [HPRD, SPIKE; PMID 16189514]; NIF3L1 [HPRD, SPIKE; PMID 16189514]; NRIP1 [HPRD, SPIKE; PMID 16189514]; NUP54 [HPRD, SPIKE; PMID 16189514]; PBXIP1 [HPRD, SPIKE; PMID 16189514]; PIDD1 [HPRD, SPIKE; PMID 16189514]; PIDD1 [HPRD, SPIKE; PMID 16189514]; PLEKHF2 [HPRD, SPIKE; PMID 16189514]; PLOD3 [HPRD, SPIKE; PMID 16189514]; POLR2L [HPRD, SPIKE; PMID 16189514]; PRC1 [HPRD, SPIKE; PMID 16189514]; PRPF3 [HPRD, SPIKE; PMID 16189514]; PSMA1 [HPRD, SPIKE; PMID 16189514]; PSMC1 [HPRD, SPIKE; PMID 16189514]; PSMC6 [HPRD, SPIKE; PMID 16189514]; PSMF1 [HPRD, SPIKE; PMID 16189514]; RALYL [HPRD, SPIKE; PMID 16189514]; RBM41 [HPRD, SPIKE; PMID 16189514]; RBM7 [HPRD, SPIKE; PMID 16189514]; RIBC2 [HPRD, SPIKE; PMID 16189514]; RNF8 [HPRD, SPIKE; PMID 16189514]; SCNM1 [HPRD, SPIKE; PMID 16189514]; SETD5 [HPRD, SPIKE; PMID 16189514]; SF3A3 [HPRD, SPIKE; PMID 16189514]; SIX1 [HPRD, SPIKE; PMID 16189514]; SLU7 [HPRD, SPIKE; PMID 16189514]; SMARCD1 [HPRD, SPIKE; PMID 16189514]; SPATA46 [HPRD, SPIKE; PMID 16189514]; SYT17 [HPRD, SPIKE; PMID 16189514]
8. Binding partners, no direction known: TCEANC [InnateDB, SPIKE; PMID 16189514]; TCHP [HPRD, SPIKE; PMID 16189514]; TEAD4 [HPRD, SPIKE; PMID 16189514]; THAP7 [HPRD, SPIKE; PMID 16189514]; TNNI1 [HPRD, SPIKE; PMID 16189514]; TNNT1 [HPRD, SPIKE; PMID 16189514]; TSPYL4 [HPRD, SPIKE; PMID 16189514]; TTC14 [HPRD, SPIKE; PMID 16189514]; TUBGCP4 [HPRD, SPIKE; PMID 16189514]; USP2 [HPRD, SPIKE; PMID 16189514]; UTP14A [HPRD, SPIKE; PMID 16189514]; UTP6 [HPRD, SPIKE; PMID 16189514]; VPS72 [HPRD, SPIKE; PMID 16189514]; ZBTB16 [HPRD, SPIKE; PMID 16189514]; ZBTB5 [HPRD, SPIKE; PMID 16189514]; ZC2HC1C [HPRD, SPIKE; PMID 16189514]; ZFC3H1 [HPRD, SPIKE; PMID 16189514]; ZFP36 [HPRD, SPIKE; PMID 16189514]; ZNF165 [HPRD, SPIKE; PMID 16189514]; ZNF205 [HPRD, SPIKE; PMID 16189514]; ZNF250 [HPRD, SPIKE; PMID 16189514]; ZNF337 [HPRD, SPIKE; PMID 16189514]; ZNF417 [HPRD, SPIKE; PMID 16189514]; ZNF426 [HPRD, SPIKE; PMID 16189514]; ZNF638 [HPRD, SPIKE; PMID 16189514]; ZNF764 [HPRD, SPIKE; PMID 16189514]; ZNF821 [HPRD, SPIKE; PMID 16189514]

Intercellular roles and location: intracellular

Target: CCDC85B
Identifier: Q15834
Protein name: Coiled-coil domain-containing protein 85B